(S)-2-Methylbutanoyl-CoA <=> Branched chain fatty acid
KEGG reaction R03175

[Equation]
(S)-2-Methylbutanoyl-CoA <=> Branched chain fatty acid

[Compounds]
  Branched chain fatty acid (C05996)
  (S)-2-Methylbutanoyl-CoA (C15980, C26H44N7O17P3S)

[Pathways]
  Valine, leucine and isoleucine degradation (map00280)

[Comment]
  several step elongation (see map00061, alternating acetyl-CoA primer)
